# ATP-dependent DNA helicase PIF1
KEGG ortholog K15255
Symbol: PIF1
EC: 5.6.2.3

Pathways:
  Homologous recombination (map03440)

Functional classification:
  KEGG Orthology (KO) > Brite Hierarchies > Protein families: genetic information processing > DNA replication proteins
  KEGG Orthology (KO) > Brite Hierarchies > Protein families: genetic information processing > Mitochondrial biogenesis
  Enzymes > 5. Isomerases > 5.6  Isomerases altering macromolecular conformation > 5.6.2  Enzymes altering nucleic acid conformation > 5.6.2.3  DNA 5'-3' helicase
  DNA replication proteins > Eukaryotic type > DNA Replication Termination Factors > Other termination factors
  Mitochondrial biogenesis > Mitochondrial DNA transcription, translation, and replication factors > Mitochondrial DNA replication factors > Mitochondrial DNA maintenance factors

Genes in model organisms:
  Homo sapiens (human): PIF1
  Mus musculus (house mouse): Pif1
  Drosophila melanogaster (fruit fly): Pif1
  Caenorhabditis elegans (nematode): pif-1
  Saccharomyces cerevisiae (budding yeast): RRM3, PIF1
  Arabidopsis thaliana (thale cress): AT3G51690
  Rattus norvegicus (rat): Pif1
  Danio rerio (zebrafish): pif1
  Schizosaccharomyces pombe (fission yeast): pfh1

Cross-references:
  COG: COG0507
  GO: 0017116 0033678 0042162 0043139

References:
  Paeschke K et al. Pif1 family helicases suppress genome instability at G-quadruplex motifs. Nature 497:458-62 (2013) doi:10.1038/nature12149
  Ivessa AS et al. The Saccharomyces Pif1p DNA helicase and the highly related Rrm3p have opposite effects on replication fork progression in ribosomal DNA. Cell 100:479-89 (2000) doi:10.1016/S0092-8674(00)80683-2
